S1PRs signaling regulating endothelial barrier function
Post-translational modifications of S1PR1 and endothelial barrier regulation. Mumtaz Anwar, et al. Biochim Biophys Acta Mol Cell Biol Lipids. ;1865(9):158760-158760. PMC7409382, F1

Upon activation, sphingosine kinase (SPHK1) synthesizes S1P from sphingosine (SPH). S1P is transported through the transporter, SPNS2, and ligates S1PR1, S1PR2 or S1PR3. S1PR1 stimulates Gi which in turn induces a barrier protective signaling including Ca2+ mobilization and PI3-kinase activity leading to activation of small GTPase Rac1. Rac1 anneals adherens junctions enhancing barrier function. S1P also ligates S1PR2 and S1PR3, which in contrast to S1PR1, induces G12/13 activity. Activated G12/G13 stimulates Rho and ROCK signaling which destabilize adherens junctions in part by counteracting Rac1 activity through Rac1GTPase (Rac1GAP) hence disrupting barrier function. S1PR3 interacts with Gq leading to induction of Ca2+signaling pathway that in addition to inducing Rho/ROCK pathway activates endothelial nitric oxide synthase (e-NOS). eNOS leads to NO generation which disrupts adherens junctions by nitosylating p190RhoGAP, a GTPase that blocks RhoA activity.

Automatic matches of the figure's words to Homo sapiens gene names (unchecked): SPNS2, SPHK1, RAC1, S1PR2, RHO, S1PR3
Automatic matches of the figure's words to Mus musculus gene names (unchecked): Spns2, Sphk1, Spl, Rac1, S1pr2, Rho, S1pr3
